Reaction: NADH (MNXM10) + H(+) (MNXM1) + Palustradienal (MNXM7620) = neoabietadienol (MNXM165011) + NAD(+) (MNXM8)
Mass and charge balanced.
Compounds:
- NADH (MNXM10; chebi:57945), C21H27N7O14P2, charge -2, SMILES NC(=O)C1=CN([C@@H]2O[C@H](COP(=O)([O-])OP(=O)([O-])OC[C@H]3O[C@@H](N4C=NC5=C4N=CN=C5N)[C@H](O)[C@@H]3O)[C@@H](O)[C@H]2O)C=CC1
- H(+) (MNXM1; mnx:PROTON), H, charge 1, SMILES [H+]
- Palustradienal (MNXM7620; chebi:81595), C20H30O, charge 0, SMILES CC(C)C1=CC2=C(CC1)[C@@]1(C)CCC[C@@](C)(C=O)[C@@H]1CC2
- neoabietadienol (MNXM165011; metacycM:CPD-8709), C20H32O, charge 0, SMILES CC(C)=C1C=C2CCC3[C@](C)(CO)CCC[C@]3(C)[C@H]2CC1
- NAD(+) (MNXM8; chebi:57540), C21H26N7O14P2, charge -1, SMILES NC(=O)C1=CC=C[N+]([C@@H]2O[C@H](COP(=O)([O-])OP(=O)([O-])OC[C@H]3O[C@@H](N4C=NC5=C4N=CN=C5N)[C@H](O)[C@@H]3O)[C@@H](O)[C@H]2O)=C1

The same reaction in each source database:
- ModelSEED: NAD + neoabietadienol = NADH + H+ + Palustradienal

Names: alcohol dehydrogenase [NAD(P)+]; ALCOHOL-DEHYDROGENASE-NADP+-RXN.c.metaexp.CPD-8709_CPD-8716_NAD_NADH; alcohol dehydrogenase [NAD(P)]; alcohol:NAD(P)+ oxidoreductase; aldehyde reductase (NADPH/NADH); retinal reductase; alcohol dehydrogenase [NAD(P)(+)]
EC numbers: 1.1.1.71 (alcohol dehydrogenase [NAD(P)(+)])
Source identifiers: ModelSEED rxn36267
MetaNetX MNXR181593
